UDP-4-keto-rhamnose (cpd17473) in ModelSEED biochemistry

formula C15H20N2O16P2, charge -2; SMILES C[C@@H]1O[C@H](OP(=O)([O-])OP(=O)([O-])OC[C@H]2O[C@@H](n3ccc(=O)[nH]c3=O)[C@H](O)[C@@H]2O)[C@H](O)[C@H](O)C1=O; InChIKey DDWGQQADOIMFOI-TYENRRDNSA-L

Synonyms: UDP-4-dehydro-beta-L-rhamnose; UDP-4-keto-beta-L-rhamnose

KEGG C17328; MetaCyc CPD-11540; ChEBI 141069

Formed in:
- UDP-4-oxo-6-deoxy-D-glucose <=> UDP-4-keto-rhamnose (rxn14370, EC 1.1.1.-, 5.1.3.-)
Consumed in:
- NADPH + H+ + UDP-4-keto-rhamnose <=> NADP + UDP-L-rhamnose (rxn13972, EC 1.1.1.-)